etiocholanolone 3alpha-sulfate(in) + ATP + H2O = etiocholanolone 3alpha-sulfate(out) + ADP + phosphate + H(+)
Rhea reaction RHEA:88095

Left side:
- etiocholanolone 3alpha-sulfate [etiocholanolone 3alpha-sulfate(1-)] (inside): CHEBI:747358; formula C19H29O5S, charge -1
- ATP [ATP(4−)]: CHEBI:30616; formula C10H12N5O13P3, charge -4; SMILES Nc1ncnc2c1ncn2[C@@H]1O[C@H](COP(=O)([O-])OP(=O)([O-])OP(=O)([O-])[O-])[C@@H](O)[C@H]1O
- H2O [water]: CHEBI:15377; formula H2O, charge 0; SMILES O
Right side:
- etiocholanolone 3alpha-sulfate [etiocholanolone 3alpha-sulfate(1-)] (outside): CHEBI:747358; formula C19H29O5S, charge -1
- ADP [ADP(3−)]: CHEBI:456216; formula C10H12N5O10P2, charge -3; SMILES Nc1ncnc2c1ncn2[C@@H]1O[C@H](COP(=O)([O-])OP(=O)([O-])[O-])[C@@H](O)[C@H]1O
- phosphate [hydrogenphosphate]: CHEBI:43474; formula HO4P, charge -2; SMILES O=P([O-])([O-])O
- H(+) [hydron]: CHEBI:15378; formula H, charge 1; SMILES [H+]
Status: approved, transport across a membrane, chemically balanced.

Literature: PMID:39993711
